# CysLTs signalling
Organism: Homo sapiens
Source: CellChatDB v2

Ligand -> receptor pairs (+ joins subunits):
- LTC4 (made or released through ALOX5AP+ALOX5+LTC4S) -> CYSLTR1 (non-protein signaling; PMID 33753496)
- LTD4 (made or released through GGT1+GGT5) -> CYSLTR1 (non-protein signaling; PMID 33753496)
- LTE4 (made or released through DPEP1) -> CYSLTR1 (non-protein signaling; PMID 33753496)
- LTE4 (made or released through DPEP2) -> CYSLTR1 (non-protein signaling; PMID 33753496)
- LTE4 (made or released through DPEP3) -> CYSLTR1 (non-protein signaling; PMID 33753496)
- LTC4 (made or released through ALOX5AP+ALOX5+LTC4S) -> CYSLTR2 (non-protein signaling; PMID 33753496)
- LTD4 (made or released through GGT1+GGT5) -> CYSLTR2 (non-protein signaling; PMID 33753496)
- LTE4 (made or released through DPEP1) -> CYSLTR2 (non-protein signaling; PMID 33753496)
- LTE4 (made or released through DPEP2) -> CYSLTR2 (non-protein signaling; PMID 33753496)
- LTE4 (made or released through DPEP3) -> CYSLTR2 (non-protein signaling; PMID 33753496)
- LTB4 (made or released through LTA4H) -> LTB4R (non-protein signaling; PMID 33753496)
- LTB4 (made or released through LTA4H) -> LTB4R2 (non-protein signaling; PMID 33753496)

Ligand-side genes: ALOX5 (Polyunsaturated fatty acid 5-lipoxygenase); ALOX5AP (Arachidonate 5-lipoxygenase-activating protein); DPEP1 (Dipeptidase 1); DPEP2 (Dipeptidase 2); DPEP3 (Dipeptidase 3); GGT1 (Glutathione hydrolase 1 proenzyme); GGT5 (Glutathione hydrolase 5 proenzyme); LTA4H (Leukotriene A-4 hydrolase); LTC4S (Leukotriene C4 synthase)
Receptor genes: CYSLTR1 (Cysteinyl leukotriene receptor 1); CYSLTR2 (Cysteinyl leukotriene receptor 2); LTB4R (Leukotriene B4 receptor 1); LTB4R2 (Leukotriene B4 receptor 2)